An enzyme

Reaction
  N-acetyl-LL-2,6-diaminoheptanedioate + H2O = acetate + LL-2,6-diaminoheptanedioate

Reactions in KEGG
  N6-Acetyl-LL-2,6-diaminoheptanedioate + H2O <=> Acetate + LL-2,6-Diaminoheptanedioate (R02733)

Substrates
  N-acetyl-LL-2,6-diaminoheptanedioate; H2O

Products
  acetate; LL-2,6-diaminoheptanedioate

Pathways
  Lysine biosynthesis (map00300)
  Metabolic pathways (map01100)
  Biosynthesis of secondary metabolites (map01110)

This enzyme is N-acetyldiaminopimelate deacetylase.
EC 3.5.1.47
Class: Hydrolases > Acting on carbon-nitrogen bonds, other than peptide bonds > In linear amides
Systematic name: N6-acetyl-LL-2,6-diaminoheptanedioate amidohydrolase
Also called: N-acetyl-L-diaminopimelic acid deacylase; N-acetyl-LL-diaminopimelate deacylase; 6-N-acetyl-LL-2,6-diaminoheptanedioate amidohydrolase

Orthologs
  N-acetyldiaminopimelate deacetylase (dapL, K05823)

History
  EC 3.5.1.47 created 1984 (EC 3.1.1.62 created 1989, incorporated 1992)

References
  Bartlett ATM and White PJ. Species of Bacillus that make a vegetative peptidoglycan containing lysine lack diaminopimelate epimerase but have diaminopimelate dehydrogenase. J Gen Microbiol 131:2145-2152 (1985)
  Saleh F and White PJ. Metabolism of DD-2,6-diaminopimelic acid by a diaminopimelate-requiring mutant of Bacillus megaterium. J Gen Microbiol 115:95-100 (1979)
  Sundharadas G and Gilvarg C. Biosynthesis of alpha,epsilon-diaminopimelic acid in Bacillus megaterium. J Biol Chem 242:3983-4 (1967) PMID:4962540
